Pathway figure: YAP1 and its fusion proteins in cancer initiation, progression and therapeutic resistance
Paper: YAP1 and its fusion proteins in cancer initiation, progression and therapeutic resistance. Frank Szulzewsky, et al. Dev Biol. ;475:205-221. PMC8107117, F5
Automatic matches of the figure's words to Homo sapiens gene names (unchecked): YAP1, MST1, LATS1, LATS2
Automatic matches of the figure's words to Mus musculus gene names (unchecked): Yap1, Mst1, Lats1, Lats2, 106821731

Caption: Oncogenic mechanisms of YAP1 fusions. Left: Regulation of wild type YAP1 activity by the Hippo pathway. Right: YAP1 fusion proteins are resistant to Hippo pathway-mediated regulation, due to both constitutive nuclear localization (mediated by the nuclear localization sequence present in the C-terminal fusion partner sequence) and resistance to proteasomal degradation (mediated by the loss of YAP1 S397 in the fusion protein). Figure was created with BioRender.com
